Glyoxylate Metabolism in Escherichia coli BL21(DE3)
Subsystem of iB21_1397, a genome-scale metabolic model of Escherichia coli BL21(DE3). It holds 4 reactions and 4 genes.

1. Glycolate dehydrogenase (NADP), EC 1.1.1.79
   Glyoxylate + H+ + NADPH → Glycolate + NADP+  (cytosol)
   Genes: ghrA or ghrB

2. Glyoxalate carboligase, EC 4.1.1.47
   2 Glyoxylate + H+ → 2-Hydroxy-3-oxopropanoate + CO2  (cytosol)
   Genes: gcl

3. Glycerate kinase, EC 2.7.1.31
   ATP + (R)-Glycerate → 3-Phospho-D-glycerate + ADP + H+  (cytosol)
   Genes: glxK

4. Glycolate dehydrogenase (NAD), EC 1.1.1.79, 1.1.1.26, 1.1.1.29
   Glyoxylate + H+ + NADH → Glycolate + NAD+  (cytosol)
   Genes: ghrB or ghrA